MNXR200412: isoleucine--tRNA ligase

Reaction: diphosphate + an L-valyl-[tRNAIle] + AMP = L-valine + ATP + a tRNAIle
Not balanced or not checked.
Compounds:
- diphosphate (MNXM11; chebi:33019), HO7P2, charge -3, SMILES [H]OP(=O)([O-])OP(=O)([O-])[O-]
- an L-valyl-[tRNAIle] (MNXM1563164; metacycM:Valyl-tRNAIle), C33H44N12O22P3*, charge -2, SMILES [*]OP(=O)([O-])OC[C@H]1O[C@@H](N2C=CC(N)=NC2=O)[C@H](O)[C@@H]1OP(=O)([O-])OC[C@H]1O[C@@H](N2C=CC(N)=NC2=O)[C@H](O)[C@@H]1OP(=O)([O-])OC[C@H]1O[C@@H](N2C=NC3=C(N)N=CN=C32)[C@H](OC(=O)[C@@H]([NH3+])C(C)C)[C@@H]1O
- AMP (MNXM728294; chebi:456215), C10H12N5O7P, charge -2, SMILES NC1=NC=NC2=C1N=CN2[C@@H]1O[C@H](COP(=O)([O-])[O-])[C@@H](O)[C@H]1O
- L-valine (MNXM199; chebi:57762), C5H11NO2, charge 0, SMILES CC(C)[C@H]([NH3+])C(=O)[O-]
- ATP (MNXM3; chebi:30616), C10H12N5O13P3, charge -4, SMILES NC1=NC=NC2=C1N=CN2[C@@H]1O[C@H](COP(=O)([O-])OP(=O)([O-])OP(=O)([O-])[O-])[C@@H](O)[C@H]1O
- a tRNAIle (MNXM90879; metacycM:ILE-tRNAs), C28H34N11O21P3*, charge -3, SMILES [*]OP(=O)([O-])OC[C@H]1O[C@@H](N2C=CC(N)=NC2=O)[C@H](O)[C@@H]1OP(=O)([O-])OC[C@H]1O[C@@H](N2C=CC(N)=NC2=O)[C@H](O)[C@@H]1OP(=O)([O-])OC[C@H]1O[C@@H](N2C=NC3=C(N)N=CN=C32)[C@H](O)[C@@H]1O
EC numbers: 6.1.1.5 (isoleucine--tRNA ligase)

The same reaction in each source database:
- MetaCyc RXN-23944: a tRNAIle + L-valine + ATP => an L-valyl-[tRNAIle] + diphosphate + AMP
